MNXR186623: reaction in the MetaNetX namespace

Reaction: diphosphate (MNXM11) + 2 Oxidized-ferredoxins (MNXM588581) + an [L-cysteine desulfurase] (MNXM6308) + AMP (MNXM728294) + a 2-thiocytosine32 in tRNA (MNXM743744) = C15812 (MNXM163766) + ATP (MNXM3) + 2 Reduced-ferredoxins (MNXM681091) + a cytidine1402 in 16S rRNA (MNXM9714)
Not balanced or not checked.
Compounds:
- diphosphate (MNXM11; chebi:33019), HO7P2, charge -3, SMILES [H]OP(=O)([O-])OP(=O)([O-])[O-]
- Oxidized-ferredoxins (MNXM588581; seedM:cpd27757), Fe2S2*8, charge 6, SMILES [*][*][Fe+3]1([*][*])S[Fe+3]([*][*])([*][*])S1
- an [L-cysteine desulfurase] (MNXM6308; metacycM:L-Cysteine-Desulfurases), C3H5NOS*2, charge 0, SMILES [*]N[C@@H](CS)C([*])=O
- AMP (MNXM728294; chebi:456215), C10H12N5O7P, charge -2, SMILES NC1=NC=NC2=C1N=CN2[C@@H]1O[C@H](COP(=O)([O-])[O-])[C@@H](O)[C@H]1O
- a 2-thiocytosine32 in tRNA (MNXM743744; metacycM:2-Thiocytosine-32-In-tRNAs), C9H11N3O10P2S*2, charge -2, SMILES [*]OP(=O)([O-])OC[C@H]1O[C@@H](N2C=CC(N)=NC2=S)[C@H](O)[C@@H]1OP(=O)([O-])O[*]
- C15812 (MNXM163766; seedM:cpd14548)
- ATP (MNXM3; chebi:30616), C10H12N5O13P3, charge -4, SMILES NC1=NC=NC2=C1N=CN2[C@@H]1O[C@H](COP(=O)([O-])OP(=O)([O-])OP(=O)([O-])[O-])[C@@H](O)[C@H]1O
- Reduced-ferredoxins (MNXM681091; seedM:cpd28082), Fe2S2*8, charge 5, SMILES [*][*][Fe+2]1([*][*])S[Fe+3]([*][*])([*][*])S1
- a cytidine1402 in 16S rRNA (MNXM9714; metacycM:16S-rRNA-cytidine1402), C9H11N3O11P2*2, charge -2, SMILES [*]OP(=O)([O-])OC[C@H]1O[C@@H](N2C=CC(N)=NC2=O)[C@H](O)[C@@H]1OP(=O)([O-])O[*]
EC numbers: 2.8.1.M2

The same reaction in each source database:
- ModelSEED rxn45984: ATP + H+ + C15812 + 16S-rRNA-cytidine1402 + 2 Reduced-ferredoxins = PPi + AMP + L-Cysteine-Desulfurases + 2 Oxidized-ferredoxins + 2-Thiocytosine-32-In-tRNAs
